# NLK (nemo like kinase)

Organism: Homo sapiens
Source: PhosphoSitePlus kinase-substrate dataset
Notation: residue and position, then seven residues on each side, with modifiable residues in lower case

Substrates (10):
- NCOA3 (nuclear receptor coactivator 3): S857 PPYNRAVsLDsPVsV (in vitro); S860 NRAVsLDsPVsVGss (in vitro); S543 SLLSTLSsPGPKLDN in NCOA_u2 (in vitro); T24 KRKLPCDtPGQGLtC (in vitro); S867 sPVsVGssPPVKNIS (in vitro); S505 SPVAGVHsPMAsSGN in NCOA_u2 (in vitro)
- FOXO1 (forkhead box O1): S329 stIsGRLsPIMtEQD (in vivo)
- TCF7L2 (transcription factor 7 like 2): T212 TYSNEHFtPGNPPPH in CTNNB1_binding (in vivo and in vitro); T201 PHHVHPLtPLITYSN in CTNNB1_binding (in vivo and in vitro)
- SMAD4 (SMAD family member 4): S138 YHYERVVsPGIDLSG (in vitro); T9 DNMSITNtPTSNDAC (in vitro)
- YAP1 (Yes1 associated transcriptional regulator): S128 QHVRAHssPAsLQLG (in vivo and in vitro)
- ESR1 (estrogen receptor 1): S104 FPPLNsVsPsPLMLL in Oest_recep (in vivo); S118 LHPPPQLsPFLQPHG in Oest_recep (in vivo); S106 PLNsVsPsPLMLLHP in Oest_recep (in vivo); S167 GGRERLAsTNDkGSM in Oest_recep (in vivo)
- LEF1 (lymphoid enhancer binding factor 1): S166 tysDEHFsPGSHPSH in CTNNB1_binding (in vivo and in vitro); S132 YMSNGSLsPPIPRTS in CTNNB1_binding (in vivo); S200 IPtFyPLsPGGVGQI in CTNNB1_binding (in vivo); T265 IPHPAIVtPQVKQEH (in vivo); T155 SHAVHPLtPLItysD in CTNNB1_binding (in vivo and in vitro)
- SMAD2 (SMAD family member 2): S250 TGsPAELsPTTLsPV (in vivo and in vitro)
- RPTOR (regulatory associated protein of MTOR complex 1): S863 LtQsAPAsPtNkGVH (in vivo and in vitro)
- SMAD3 (SMAD family member 3): S208 DAGsPNLsPNPMsPA (in vivo and in vitro)
